# hsa-miR-5193

Organism: Mus musculus
Source: miRTarBase
Content: experimentally tested microRNA to target interactions; genes are those of the organism named

Weak evidence from HITS-CLIP聽, PMID 24038734 (2):
Serpine1, Slc38a5
